SEED subsystem: CBSS-56780.10.peg.1536

part of phoH -associated cluster

J Bacteriol. 2009 Jan 30. [Epub ahead of print]Click here to read Links
YbeY - a heat shock protein involved in translation in Escherichia coli.
Rasouly A, Schonbrun M, Shenhar Y, Ron EZ.

Department of Molecular Microbiology and Biotechnology, The George S. Wise Faculty of Life Sciences, Tel-Aviv University, Tel-Aviv 69978, Israel.

Here we provide evidence that YbeY - a conserved heat shock protein with unknown function - is involved in the translation process. Deletion mutants of ybeY are temperature sensitive and have a significantly reduced thermo-tolerance. Nonetheless, there appears to be no damage of the protein quality control of mature polypeptides, as the levels of chaperones and proteases are normal and there is no accumulation of aggregates. Rather, the mutation results in a significant reduction in the level of polysomes and upon a shift to restrictive temperatures (42 degrees C) there is an immediate and severe slow-down of translation. Taken together, the data indicate that YbeY is an important factor for bacterial translation even at 37 degrees C, but becomes essential at high temperatures.